Organism: Xenopus laevis
Source: iPTMnet
Note: the organism is that of the substrates

Substrates (phosphorylation sites) (8):
- ncapd2.S (non-SMC condensin I complex subunit D2 S homeolog): T1314 (UniProt); T1348 (UniProt); T1353 (UniProt); PMID 9774278
- plk1.S (polo like kinase 1 S homeolog): S340 (UniProt); PMID 11994303
- mastl.L (microtubule associated serine/threonine kinase like L homeolog): S363 (UniProt); S465 (UniProt); S654 (UniProt); S677 (UniProt); T221 (UniProt); T244 (UniProt); T748 (UniProt); PMID 16600872
- slbp.L (stem-loop histone mRNA binding protein L homeolog): T60 (UniProt); PMID 10827192
- kif11.S (kinesin family member 11 S homeolog): T937 (UniProt); PMID 19079595
- cdk7.L (cyclin-dependent kinase 7 L homeolog): S170 (UniProt); PMID 7957080
- kif11-a: T937 (UniProt); PMID 19079595
- pkmyt1.S (protein kinase, membrane associated tyrosine/threonine 1 S homeolog): T478 (UniProt); PMID 15692562

Enzyme: CDK1
